A KEGG ortholog group

Pathways
Peroxisome - yeast (map04149)

Name of this ortholog: peroxisomal membrane protein 30/31/32
KEGG ortholog K28907
Symbol: PEX30_31_32
